Relations of Homo sapiens FAAH2 in HumanCyc, through Pathway Commons
Pathway Commons derived these pairs by rule from the database's reactions. Any PMIDs belong to those reactions, and may not test the pair.

FAAH2 catalyses a step that follows the step catalysed by ENPP2 [PMID 14998370, 17015445]; GDE1 [PMID 10760272, 17015445]; NAPEPLD [PMID 16527816, 17015445].
FAAH2 catalyses a step that precedes the step catalysed by ACSBG1 [PMID 17015445]; ACSBG2 [PMID 17015445]; ACSL1 [PMID 10548543, 17015445]; ALOX12 [PMID 12958179, 17015445, 25036362]; ALOX12B [PMID 9618483, 17015445]; ALOX15B [PMID 17015445]; ALOX5 [PMID 3164719, 17015445]; CHKB [PMID 17015445]; CPS1 [PMID 6249820, 7248316, 17015445]; CYP2D6 [PMID 17015445, 19965576]; CYP2J2 [PMID 10681399, 17015445]; CYP4F2 [PMID 10660572, 17015445]; CYP4F3 [PMID 17015445, 18577768]; ETNK1 [PMID 11044454, 17015445]; ETNK2 [PMID 17015445]; GLUL [PMID 8551033, 9359847, 17015445]; GMPR [PMID 17015445]; GMPR2 [PMID 17015445]; GNPDA1 [PMID 17015445]; GNPDA2 [PMID 17015445]; PTDSS2 [PMID 17015445, 19014349]; PTGS1 [PMID 1907252, 17015445]; PTGS2 [PMID 7568157, 16373578, 17015445]; SLC27A2 [PMID 10198260, 17015445].
FAAH2 controls consumption of oleamide [PMID 17015445]; palmitoyl ethanolamide [PMID 17015445].
FAAH2 controls production of ammonium [PMID 17015445]; hexadecanoate [PMID 17015445]; oleate [PMID 17015445].